miRNA biogenesis pathway
Disruption of the expression and function of microRNAs in lung cancer as a result of epigenetic changes. Kousuke Watanabe, et al. Front Genet. 2013;4:275. PMC3847897, F1

miRNA biogenesis pathway. miRISC, microRNA-induced silencing complex.

Possible Homo sapiens genes, matched automatically to the figure's text: DGCR8, DROSHA, DICER1
